CcmR regulon
Gloeobacter violaceus PCC 7421, RegPrecise 3

Biological process: Carbon dioxide fixation
Regulator family: LysR
Regulator locus tag: gll1001
Regulog: CcmR - Cyanobacteria
Regulator type: Transcription factor
Regulation mode: repressor
Size: 10 genes in 3 operons
Method: comparative genomics reconstruction; positions are relative to the first gene's start codon

Regulated operons:
- ccmR. Site: ATAGAACTATGTCTAT at -34 (score 5.2). Genes: ccmR (gll1001): Carbon assimilation transcriptional regulator, LysR family.
- ndhF3-ndhD3-cupA-cupS. Site: ATCTACTTTTATCTAT at -139 (score 5). Genes: ndhF3 (gvip132): NADH dehydrogenase subunit F; ndhD3 (gvip133): NADH dehydrogenase subunit D; cupA (gvip134): CO2 uptake protein; cupS (glr1006): CO2 uptake transporter, small subunit.
- cmpA-cmpB-ecaB-cmpC-cmpD. Sites: ATAGATTAATATCTAT at -168 (score 5.6); ATCGACTTTTCTCTAT at -136 (score 5). Genes: cmpA (gvip279): Bicarbontate ABC transporter, substrate-binding protein; cmpB (gvip280): Bicarbontate ABC transporter, permease protein; ecaB (gvip281): Periplasmic carbonic anhydrase; cmpC (gvip282): Bicarbontate ABC transporter, ATP-binding protein 1; cmpD (gvip283): Bicarbontate ABC transporter, ATP-binding protein 2.
